Organism: Synechococcus sp. (strain JA-2-3B'a(2-13)) (Cyanobacteria bacterium Yellowstone B-Prime)

Member: Glucose-6-phosphate isomerase, gene pgi (CYB_2919), UniProt Q2JHU0, EC 5.3.1.9
  alpha-D-glucose 6-phosphate = beta-D-fructose 6-phosphate [RHEA:11816]
  Location: Cytoplasm
  Function: Catalyzes the reversible isomerization of glucose-6-phosphate to fructose-6-phosphate.
  Evidence for the pathway: by sequence model
Member: Triosephosphate isomerase, gene tpiA (CYB_2157), UniProt Q2JJQ9, EC 5.3.1.1
  D-glyceraldehyde 3-phosphate = dihydroxyacetone phosphate [RHEA:18585]
  Location: Cytoplasm
  Function: Involved in the gluconeogenesis. Catalyzes stereospecifically the conversion of dihydroxyacetone phosphate (DHAP) to D-glyceraldehyde-3-phosphate (G3P).
  Evidence for the pathway: by sequence model

Pathway: gluconeogenesis (carbohydrate biosynthesis) in Synechococcus sp. (strain JA-2-3B'a(2-13)) (Cyanobacteria bacterium Yellowstone B-Prime).
